ACAD8 (Homo sapiens): relations recorded in Comparative Toxicogenomics Database
This database curates links between chemicals and genes. Its gene-to-gene pairs are inferred by rule, often only because both genes are linked to the same chemical, so the cited papers may not show a direct effect.

ACAD8 has its expression controlled by INS [PMID 28628672].
ACAD8 is affected by 17beta-hydroxy-5alpha-androstan-3-one [PMID 29581250]; 3-isobutyl-1-methyl-7H-xanthine [PMID 28628672]; 4,4'-sulfonyldiphenol [PMID 28628672, 34186270]; Bisphenol B [PMID 34186270]; CGP 52608 [PMID 28238834]; S-(1,2-dichlorovinyl)-L-cysteine [PMID 35811015]; aflatoxin B1 [PMID 27153756]; aristolochic acid A [PMID 33212167]; bisphenol A [PMID 31601247]; cyclosporin A [PMID 20106945]; dexamethasone [PMID 28628672]; fulvestrant [PMID 31601247]; indometacin [PMID 28628672]; isotretinoin [PMID 20436886]; ivermectin [PMID 32959892]; lipopolysaccharide [PMID 35811015]; paracetamol [PMID 25704631, 33387578]; silicon dioxide [PMID 25351596]; valproic acid [PMID 23179753].
ACAD8 is in a complex with RORA.